Reaction: Pyruvate + (2-Aminoethyl)phosphonate <-> L-Alanine + 2-Phosphonoacetaldehyde (SABIO-RK)
Pathways: Metabolic pathways; Microbial metabolism in diverse environments; Phosphonate and phosphinate metabolism
KEGG Reaction: R04152